Pathway figure: Resulting endoplasmic reticulum (ER) stress and unfolded protein response (UPR) gene network from a modelling approach using the set of differentially regulated genes common to all pancreatic cancer cell lines after nemorosone treatment
Paper: Microarray analysis of nemorosone-induced cytotoxic effects on pancreatic cancer cells reveals activation of the unfolded protein response (UPR). Frank Holtrup, et al. Br J Pharmacol. 2011 Mar;162(5):1045-1059. PMC3051378, Figure 5
Candidate Homo sapiens genes, from OCR of the figure and alias matching: BTG2, FOSL1, EGR1, JUN, GPX2, HSPA5, GSTP1, HMOX1, ATF6, MCL1, ASNS, BCL2L11, CCND1, CDKN1B, CDK4, BAK1, CASP3

Caption: Resulting endoplasmic reticulum (ER) stress and unfolded protein response (UPR) gene network from a modelling approach using the set of differentially regulated genes common to all pancreatic cancer cell lines after nemorosone treatment. The genes showing strongest regulation (DDIT3, ATF3, CDKN1A, AREG, ASNS, VEGFA) were used as starting points for expanding the gene regulatory network in Ingenuity Pathway Analysis software using a knowledge-based algorithm applied to all 336 genes regulated by nemorosone treatment. The gene expression fold changes subsequent to the hypothetical nemorosone-induced calcium release from the ER are depicted. Red genes are up-regulated, green genes are down-regulated. Nemorosone-induced ER stress is sensed by three ER-resident proteins (PERK, ATF6, IRE1α), thus inducing downstream transcription factors ATF4, ATF3 and DDIT3 mainly involved in cell cycle regulation and apoptosis. If ER stress cannot be resolved through induction of pro-survival genes and growth factors, DDIT3 induced pro-apoptotic BCL2 family members like BAK1 and BCL2L11, thus initiating the caspase cascade. Expression levels of genes marked with # were inferred by quantitative PCR rather than microarray measurements (C). GO, gene ontology.
